Ligand: wnt3
Organism: Danio rerio

Receptors in cell-cell communication lists:
1. fzd1: listed by ConnectomeDB2025; inferred from the human pair; PMID 10557084, 28733458
2. fzd1+lrp5: listed by CellChatDB; WNT signalling; secreted signaling; KEGG: mmu04310; PMID 23209147
3. fzd1+lrp6: listed by CellChatDB; WNT signalling; secreted signaling; KEGG: mmu04310; PMID 23209147
4. fzd10: listed by ConnectomeDB2025; inferred from the human pair; PMID 28733458
5. fzd10+lrp5: listed by CellChatDB; WNT signalling; secreted signaling; KEGG: mmu04310; PMID 23209147
6. fzd10+lrp6: listed by CellChatDB; WNT signalling; secreted signaling; KEGG: mmu04310; PMID 23209147
7. fzd2: listed by ConnectomeDB2025; inferred from the human pair; PMID 28733458
8. fzd2+lrp5: listed by CellChatDB; WNT signalling; secreted signaling; KEGG: mmu04310; PMID 23209147
9. fzd2+lrp6: listed by CellChatDB; WNT signalling; secreted signaling; KEGG: mmu04310; PMID 23209147
10. fzd3a+lrp5: listed by CellChatDB; WNT signalling; secreted signaling; KEGG: mmu04310; PMID 23209147
11. fzd3a+lrp6: listed by CellChatDB; WNT signalling; secreted signaling; KEGG: mmu04310; PMID 23209147
12. fzd3b+lrp5: listed by CellChatDB; WNT signalling; secreted signaling; KEGG: mmu04310; PMID 23209147
13. fzd3b+lrp6: listed by CellChatDB; WNT signalling; secreted signaling; KEGG: mmu04310; PMID 23209147
14. fzd4: listed by ConnectomeDB2025; inferred from the human pair; PMID 28733458
15. fzd4+lrp5: listed by CellChatDB; WNT signalling; secreted signaling; KEGG: mmu04310; PMID 23209147
16. fzd4+lrp6: listed by CellChatDB; WNT signalling; secreted signaling; KEGG: mmu04310; PMID 23209147
17. fzd5 (Frizzled-5): listed by ConnectomeDB2025; inferred from the human pair; PMID 28733458
18. fzd5+lrp5: listed by CellChatDB; WNT signalling; secreted signaling; KEGG: mmu04310; PMID 23209147
19. fzd5+lrp6: listed by CellChatDB; WNT signalling; secreted signaling; KEGG: mmu04310; PMID 23209147
20. fzd6+lrp5: listed by CellChatDB; WNT signalling; secreted signaling; KEGG: mmu04310; PMID 23209147
21. fzd6+lrp6: listed by CellChatDB; WNT signalling; secreted signaling; KEGG: mmu04310; PMID 23209147
22. fzd7a+lrp5: listed by CellChatDB; WNT signalling; secreted signaling; KEGG: mmu04310; PMID 23209147
23. fzd7a+lrp6: listed by CellChatDB; WNT signalling; secreted signaling; KEGG: mmu04310; PMID 23209147
24. fzd7b: listed by ConnectomeDB2025; inferred from the human pair; PMID 18313787, 25892522, 28733458
25. fzd7b+lrp5: listed by CellChatDB; WNT signalling; secreted signaling; KEGG: mmu04310; PMID 23209147
26. fzd7b+lrp6: listed by CellChatDB; WNT signalling; secreted signaling; KEGG: mmu04310; PMID 23209147
27. fzd8a: listed by ConnectomeDB2025; inferred from the human pair; PMID 18528331
28. fzd8a+lrp5: listed by CellChatDB; WNT signalling; secreted signaling; KEGG: mmu04310; PMID 23209147
29. fzd8a+lrp6: listed by CellChatDB; WNT signalling; secreted signaling; KEGG: mmu04310; PMID 23209147
30. fzd8b+lrp5: listed by CellChatDB; WNT signalling; secreted signaling; KEGG: mmu04310; PMID 23209147
31. fzd8b+lrp6: listed by CellChatDB; WNT signalling; secreted signaling; KEGG: mmu04310; PMID 23209147
32. fzd9a+lrp5: listed by CellChatDB; WNT signalling; secreted signaling; KEGG: mmu04310; PMID 23209147
33. fzd9a+lrp6: listed by CellChatDB; WNT signalling; secreted signaling; KEGG: mmu04310; PMID 23209147
34. fzd9b+lrp5: listed by CellChatDB; WNT signalling; secreted signaling; KEGG: mmu04310; PMID 23209147
35. fzd9b+lrp6: listed by CellChatDB; WNT signalling; secreted signaling; KEGG: mmu04310; PMID 23209147
36. lrp5: listed by ConnectomeDB2025; PMID 33236989
37. lrp6: listed by ConnectomeDB2025; inferred from the human pair; PMID 18528331, 20713706, 33545636
38. ror2: listed by ConnectomeDB2025; inferred from the human pair; PMID 15388793
39. ryk: listed by ConnectomeDB2025; inferred from the human pair; PMID 16280981